glycerol dehydratase small subunit
KEGG ortholog K06122
Symbol: dhbE
EC: 4.2.1.30

Reactions catalysed:
  Glycerol <=> 3-Hydroxypropanal + H2O (R01047)

Pathways:
  Glycerolipid metabolism (map00561)

Functional classification:
  Enzymes > 4. Lyases > 4.2  Carbon-oxygen lyases > 4.2.1  Hydro-lyases > 4.2.1.30  glycerol dehydratase

Cross-references:
  GO: 0046405

References:
  Seyfried M et al. Cloning, sequencing, and overexpression of the genes encoding coenzyme B12-dependent glycerol dehydratase of Citrobacter freundii. J Bacteriol 178:5793-6 (1996) PMID:8824629
  Tobimatsu T et al. Low-solubility glycerol dehydratase, a chimeric enzyme of coenzyme B12 -dependent glycerol and diol dehydratases. Arch Microbiol 191:199-206 (2009) doi:10.1007/s00203-008-0443-x
